TRIM37: pathway-derived functional interactions
Reactome functional interaction network. Organism: Homo sapiens.

- TRIM37 is acted on by [expression control] CTCF, E2F1, EP300, IRF4, MYC, NFKB1, SPI1, USF2, YY1, ZEB1.